# Lysyl oxidase homolog 1 (gene LOXL1, UniProt Q08397, HMDBP08249, locus 15q24-q25|15q22); also called LOL, Lysyl oxidase-like protein 1

Organism: Homo sapiens
EC: 1.4.3.13
Location: Secreted; extracellular space (Potential)
General function: Involved in copper ion binding
Specific function: Active on elastin and collagen substrates
Domains: Lysyl_oxidase (PF01186)

## Associated metabolites
Copper; Elastin

## Gene Ontology
Function: cation binding; metal ion binding; binding; catalytic activity; transition metal ion binding; oxidoreductase activity, acting on the ch-nh2 group of donors; oxidoreductase activity; ion binding; copper ion binding; oxidoreductase activity, acting on the ch-nh2 group of donors, oxygen as acceptor
Process: oxidation reduction; metabolic process

## References
PMID 14702039, PMID 15489334, PMID 16572171, PMID 7689553, PMID 17690259, PMID 18037624, PMID 19343041